MNXR119625: reaction in the MetaNetX namespace

Reaction: D-erythro-D-gluco-octose 8-phosphate (MNXM148180) + ATP (MNXM3) = D-erythro-D-gluco-octose alpha-1,8-bisphosphate (MNXM148181) + H(+) (MNXM1) + ADP (MNXM40333)
Mass and charge balanced.
Compounds:
- D-erythro-D-gluco-octose 8-phosphate (MNXM148180; metacycM:CPD-17016), C8H15O11P, charge -2, SMILES O=P([O-])([O-])OC[C@@H](O)[C@@H](O)C1O[C@H](O)[C@H](O)[C@@H](O)[C@@H]1O
- ATP (MNXM3; chebi:30616), C10H12N5O13P3, charge -4, SMILES NC1=NC=NC2=C1N=CN2[C@@H]1O[C@H](COP(=O)([O-])OP(=O)([O-])OP(=O)([O-])[O-])[C@@H](O)[C@H]1O
- D-erythro-D-gluco-octose alpha-1,8-bisphosphate (MNXM148181; metacycM:CPD-17017), C8H14O14P2, charge -4, SMILES O=P([O-])([O-])OC[C@@H](O)[C@@H](O)C1O[C@H](OP(=O)([O-])[O-])[C@H](O)[C@@H](O)[C@@H]1O
- H(+) (MNXM1; mnx:PROTON), H, charge 1, SMILES [H+]
- ADP (MNXM40333; chebi:456216), C10H12N5O10P2, charge -3, SMILES NC1=NC=NC2=C1N=CN2[C@@H]1O[C@H](COP(=O)([O-])OP(=O)([O-])[O-])[C@@H](O)[C@H]1O
EC numbers: 2.7.1

The same reaction in each source database:
- MetaCyc RXN-15793: D-erythro-D-gluco-octose 8-phosphate + ATP => D-erythro-D-gluco-octose alpha-1,8-bisphosphate + ADP + H+
- ModelSEED rxn43335: ATP + D-erythro-D-gluco-octose 8-phosphate = ADP + H+ + D-erythro-D-gluco-octose alpha-1,8-bisphosphate
